A KEGG ortholog group

Reactions catalysed:
* S-Adenosyl-L-methionine + (S)-Coclaurine <=> S-Adenosyl-L-homocysteine + (S)-N-Methylcoclaurine + H+ (R04692)
* S-Adenosyl-L-methionine + (S)-Norreticuline <=> S-Adenosyl-L-homocysteine + (S)-Reticuline (R05211)
* S-Adenosyl-L-methionine + (R)-Norreticuline <=> S-Adenosyl-L-homocysteine + (R)-Reticuline (R05216)
* S-Adenosyl-L-methionine + (S)-6-O-Methylnorlaudanosoline <=> S-Adenosyl-L-homocysteine + 3'-Hydroxy-N-methyl-(S)-coclaurine (R08794)

Pathways:
* Isoquinoline alkaloid biosynthesis (map00950)
* Metabolic pathways (map01100)
* Biosynthesis of secondary metabolites (map01110)

Modules:
* Reticuline biosynthesis, dopamine + 4HPAA => (S)-reticuline (M00943)

Functional classification:
* Enzymes > 2. Transferases > 2.1  Transferring one-carbon groups > 2.1.1  Methyltransferases > 2.1.1.115  this ortholog
* Enzymes > 2. Transferases > 2.1  Transferring one-carbon groups > 2.1.1  Methyltransferases > 2.1.1.140  (S)-coclaurine-N-methyltransferase

The ortholog described above: (RS)-1-benzyl-1,2,3,4-tetrahydroisoquinoline N-methyltransferase
KEGG ortholog K13384
Symbol: CNMT
EC: 2.1.1.115, 2.1.1.140

Cross-references:
* GO: 0030776 0030794

References:
* Choi KB et al. Molecular cloning and characterization of coclaurine N-methyltransferase from cultured cells of Coptis japonica. J Biol Chem 277:830-5 (2002) doi:10.1074/jbc.M106405200
* Liscombe DK et al. Targeted metabolite and transcript profiling for elucidating enzyme function: isolation of novel N-methyltransferases from three benzylisoquinoline alkaloid-producing species. Plant J 60:729-43 (2009) doi:10.1111/j.1365-313X.2009.03980.x
